A biochemical reaction

Equation
(R)-2-Hydroxybutane-1,2,4-tricarboxylate <=> (Z)-But-1-ene-1,2,4-tricarboxylate + H2O

Compounds
* H2O (C00001, H2O)
* (R)-2-Hydroxybutane-1,2,4-tricarboxylate (C01251, C7H10O7)
* (Z)-But-1-ene-1,2,4-tricarboxylate (C04002, C7H8O6)

Substrate-product pairs
* (R)-2-Hydroxybutane-1,2,4-tricarboxylate / (Z)-But-1-ene-1,2,4-tricarboxylate (RC00498)

Pathways
* Lysine biosynthesis (map00300)
* Metabolic pathways (map01100)
* Biosynthesis of secondary metabolites (map01110)
* Microbial metabolism in diverse environments (map01120)
* 2-Oxocarboxylic acid metabolism (map01210)
* Biosynthesis of amino acids (map01230)

Modules
* Lysine biosynthesis, AAA pathway, 2-oxoglutarate => 2-aminoadipate => lysine (M00030)
* Lysine biosynthesis, 2-oxoglutarate => 2-oxoadipate (M00433)
* 2-Oxocarboxylic acid chain extension, 2-oxoglutarate => 2-oxoadipate => 2-oxopimelate => 2-oxosuberate (M00608)

Name of this reaction: (R)-2-hydroxybutane-1,2,4-tricarboxylate hydro-lyase
KEGG reaction R03444

Enzymes
* methanogen homoaconitase (EC 4.2.1.114)
* (EC 4.2.1.-)

Orthologs
* methanogen homoaconitase large subunit (aksD, K16792)
* methanogen homoaconitase small subunit (aksE, K16793)
* homoaconitase (ACO2, K17450): budding yeast ACO2

Comment
* the first step of two-step reaction (see R09720, R03444+R04371)

Cross-references
* RHEA: 26104
